# (GlcN)1 (LIdoA)1 (S)2
KEGG glycan G09640

## Properties
- Mass: 515.4
- Composition: (GlcN)1 (LIdoA)1 (S)2

## Cross-references
- CCSD
- :
- 50683
